small nucleolar RNA SNORD17
KEGG ortholog K26292
Symbol: SNORD17

Functional classification:
  KEGG Orthology (KO) > Brite Hierarchies > Protein families: genetic information processing > Ribosome biogenesis
  KEGG Orthology (KO) > Brite Hierarchies > RNA family > Non-coding RNAs
  Ribosome biogenesis > Related small nucleolar RNAs > Box C/D snoRNAs > SnoRNAs involved in processing reactions
  Non-coding RNAs > Small nucleolar RNA

Genes in model organisms:
  Homo sapiens (human): SNORD17
  Mus musculus (house mouse): Snord17
  Rattus norvegicus (rat): Snord17

References:
  Chen S et al. SIRT7-dependent deacetylation of the U3-55k protein controls pre-rRNA processing. Nat Commun 7:10734 (2016) PMID:26867678
